EGF signaling pathway (C. elegans) ( EGF signaling pathway Diagram )

Organism: Caenorhabditis elegans
Source: INOH (Pathway Commons 12) MI0035375; GO: epidermal growth factor receptor signaling pathway (GO:0007173)

Sub-pathways:
- ERK cascade ( EGF signaling pathway Diagram )

References, PMID: 11752629, 18050474, 11175356

Steps in order:

Step 1. Binding
LET-23 [integral component of plasma membrane] + LIN-3 [extracellular] → LIN-3:LET-23 [plasma membrane]
Where:
  LIN-3:LET-23 = complex of LIN-3, LET-23
References, PMID: 18050474
Followed by: step 2

Step 2. Binding
LIN-3:LET-23 + LIN-3:LET-23 → LIN-3:LET-23 dimer
Takes place in: plasma membrane
Where:
  LIN-3:LET-23 dimer = complex of LET-23 dimer {form 2}, LIN-3, LIN-3
  LET-23 dimer {form 2} = complex of LET-23, LET-23
References, PMID: 18050474
Followed by: step 3

Step 3. Autophosphorylation
LET-23 + LET-23 → LET-23_p {phosphorylated} + LET-23_p {phosphorylated}
Takes place in: integral component of plasma membrane
References, PMID: 11752629, 18050474
Followed by: step 4

Step 4. Binding
SEM-5:Sos-1 [cytosol] + LET-23 dimer {form 1} [integral component of plasma membrane] → LET-23 dimer:SEM-5:Sos-1 [plasma membrane]
Where:
  SEM-5:Sos-1 = complex of SEM-5, Sos-1
  LET-23 dimer {form 1} = complex of LET-23_p {phosphorylated}, LET-23_p {phosphorylated}
  LET-23 dimer:SEM-5:Sos-1 = complex of LET-23 dimer {form 1}, SEM-5:Sos-1
References, PMID: 11752629, 18050474
Followed by: step 5

Step 5. Gdp-gtp exchange
LET-60:GDP → LET-60:GTP
Takes place in: plasma membrane (internal side of plasma membrane)
Regulated by: Sos-1 [extrinsic component of cytoplasmic side of plasma membrane]
Where:
  LET-60:GDP = complex of LET-60, GDP
  LET-60:GTP = complex of GTP, LET-60
References, PMID: 18050474
Followed by: step 7, step 6

Step 6. Hydrolysis
LET-60:GTP → LET-60:GDP
Takes place in: plasma membrane (internal side of plasma membrane)
Catalyst: LET-60 [plasma membrane (intrinsic to internal side of plasmamembrane)]
Regulated by: GAP-1 [cytosol]
References, PMID: 18050474
Followed by: step 5

Step 7. Binding
LIN-45 [cytosol] + LET-60:GTP [plasma membrane (internal side of plasma membrane)] → LET-60:GTP:LIN-45 {form 2} [plasma membrane (internal side of plasma membrane)]
Where:
  LET-60:GTP:LIN-45 {form 2} = complex of LET-60:GTP, LIN-45
References, PMID: 18050474
Followed by: step 8

Step 8. Activation
LIN-45 → LIN-45_act
Takes place in: extrinsic component of cytoplasmic side of plasma membrane
Regulated by: LET-60:GTP [plasma membrane (internal side of plasma membrane)]
References, PMID: 18050474

Members (sub-pathways included) (9): gap-1, let-23, let-60, lin-3, lin-45, mek-2, mpk-1, sem-5, sos-1
Homo sapiens genes: Q965J5